MNXR164213: reaction in the MetaNetX namespace

Reaction: 2 a reduced ferredoxin [iron-sulfur] cluster (MNXM169) + 2 H(+) (MNXM1) + 2,4-dibromophenol (MNXM34511) + O2 (MNXM735438) + 3,5-dibromobenzene-1,2-diol (MNXM746116) = 2 an oxidized ferredoxin [iron-sulfur] cluster (MNXM178) + 6,6'-oxybis(2,4-dibromophenol) (MNXM818699) + 2 H2O (WATER)
Mass and charge balanced.
Compounds:
- a reduced ferredoxin [iron-sulfur] cluster (MNXM169; metacycM:Reduced-ferredoxins), Fe2S2*8, charge 1, SMILES [*][*][Fe+2]1([*][*])[S-2][Fe+3]([*][*])([*][*])[S-2]1
- H(+) (MNXM1; mnx:PROTON), H, charge 1, SMILES [H+]
- 2,4-dibromophenol (MNXM34511; chebi:34238), C6H4Br2O, charge 0, SMILES OC1=C(Br)C=C(Br)C=C1
- O2 (MNXM735438; chebi:15379), O2, charge 0, SMILES O=O
- 3,5-dibromobenzene-1,2-diol (MNXM746116; chebi:140214), C6H4Br2O2, charge 0, SMILES OC1=C(O)C(Br)=CC(Br)=C1
- an oxidized ferredoxin [iron-sulfur] cluster (MNXM178; metacycM:Oxidized-ferredoxins), Fe2S2*8, charge 2, SMILES [*][*][Fe+3]1([*][*])[S-2][Fe+3]([*][*])([*][*])[S-2]1
- 6,6'-oxybis(2,4-dibromophenol) (MNXM818699; metacycM:CPD-20591), C12H6Br4O3, charge 0, SMILES OC1=C(Br)C=C(Br)C=C1OC1=C(O)C(Br)=CC(Br)=C1
- H2O (WATER; mnx:WATER), H2O, charge 0, SMILES [H]O[H]
EC numbers: 1.14.19.M18

The same reaction in each source database:
- MetaCyc RXN-19120: 2,4-dibromophenol + 3,5-dibromocatechol + dioxygen + 2 a reduced ferredoxin [iron-sulfur] cluster + 2 H+ => 6,6'-oxybis(2,4-dibromophenol) + 2 H2O + 2 an oxidized ferredoxin [iron-sulfur] cluster
